CDO1 (Homo sapiens): relations recorded in Recon X
The pairs below are inferred automatically from reactions and complexes. Any citations are for those, not for the pair itself.

CDO1 catalyses a step that follows the step catalysed by ABCA1 [PMID 14514920, 14770309, 14770310]; AMT [PMID 6137189, 14514920]; ANPEP [PMID 12675513, 14514920]; ATG9B [PMID 14514920, 18042542]; CTH [PMID 10212249, 10727430, 14514920, 15189131, 17135237, 19261609]; GOT1 [PMID 7113743, 14514920, 15189131]; HACD1 [PMID 8602861, 8661012, 10395894, 10721716, 14514920, 15489334]; HACD2 [PMID 8602861, 8661012, 10395894, 10721716, 14514920, 15489334]; LAP3 [PMID 12675513, 14514920]; NOS3 [PMID 14514920, 18042542]; SLC1A4 [PMID 14514920, 14530974, 17135237]; SLC1A5 [PMID 14514920, 14530974]; SLC38A5 [PMID 12845534, 14514920, 18195088]; SLC3A2 [PMID 200, 10574970, 10734121, 10863037, 11417227, 14514920 and 4 more]; SLC43A2 [PMID 14514920, 14624363, 15659399]; SLC6A14 [PMID 11133652, 12719981, 14514920, 18195088]; SLC7A10 [PMID 10734121, 10863037, 14514920, 14770310]; SLC7A5 [PMID 14514920, 14770309, 14770310]; SLC7A6 [PMID 14514920, 14770309, 14770310]; SLC7A8 [PMID 200, 10574970, 10734121, 10863037, 14514920, 14770310 and 1 more].
CDO1 catalyses a step that precedes the step catalysed by GAD1 [PMID 14514920]; GAD2 [PMID 14514920]; GOT1 [PMID 3346220, 14514920, 17135237]; SLC25A12 [PMID 14514920, 14598172]; SLC25A13 [PMID 14514920, 14598172].
CDO1 controls consumption of L-cysteine [PMID 14514920].
CDO1 controls production of 3-sulfino-L-alanine(1-) [PMID 14514920, 17135237].